One subsystem of iECW_1372, a genome-scale metabolic model of Escherichia coli W: 2 reactions and 6 genes.

reaction | equation | compartment | EC | gene rule | PMID
Phosphoethanolamine lipid IVa transport via vector periplasm to extracellular | Periplasmic lipid A binding protein + 1' Phosphoethanolamin lipidIVa → 1' Phosphoethanolamin lipidIVa | periplasm | - | (lptB [ECW_m3473] and ybgC [ECW_m0791] and ybgE [ECW_m0790]) or (lptB [ECW_m3473] and ybgC [ECW_m0791] and ybgE [ECW_m0790] and lptC [ECW_m3471]) | -
Phosphoethanolamine lipid IVa transport via vector periplasm to extracellular | 1' Phosphoethanolamin lipidIVa [periplasm] → Periplasmic lipid A binding protein [periplasm] + 1' Phosphoethanolamin lipidIVa [extracellular space] | several | - | azoR [ECW_m1541] and yggC [ECW_m3188] | -

Subsystem: Lipopolysaccharide Biosynthesis Recycling